9-carboxy-6-methyl-3,7-dioxononanoyl-CoA (cpd34856) in ModelSEED biochemistry

formula C32H45N7O21P3S, charge -5, mass 988.723; SMILES CC(CCC(=O)CC(=O)SCCNC(=O)CCNC(=O)[C@H](O)C(C)(C)COP(=O)([O-])OP(=O)([O-])OC[C@H]1O[C@@H](n2cnc3c(N)ncnc32)[C@H](O)[C@@H]1OP(=O)([O-])[O-])C(=O)CCC(=O)[O-]; InChIKey AXSVBUFHIJJGAA-UKABSPJOSA-I

Synonyms: 6-methyl-3,7-dioxodecanedioyl-CoA; MeDODA-CoA(5-)

MetaCyc CPD-21415; ChEBI 167102

Formed in:
- Acetyl-CoA + 7-carboxy-4-methyl-5-oxoheptanoyl-CoA <=> CoA + 9-carboxy-6-methyl-3,7-dioxononanoyl-CoA (rxn45558)
Consumed in:
- 9-carboxy-6-methyl-3,7-dioxononanoyl-CoA => H2O + (3R)-2-(2-carboxyethyl)-3-methyl-6-oxocyclohex-1-ene-1-carboxyl-CoA (rxn44501)